Curated chemical-gene interactions, Comparative Toxicogenomics Database (part 1 of 2)
Organism: Homo sapiens

The compound results in decreased expression of mRNA:
- ACACB, ACTMAP, ACTR2, ADA2, ADCY7, ADH1B, ADM, ADSS1, AFAP1L1, AFF4, AGBL5, AGFG1, AGO1, AGPAT1, AHCY, AHNAK2, AK4, AKT3, ALAS1, ALDH3A2, ALDH5A1, ALDH6A1, ALDOA, ALDOC, ALMS1-IT1, ALOX5, ANGPT1, ANKDD1A, ANKEF1, ANKRD35, ANKRD37, ANKRD9, ANP32B, ANPEP, APPL2, ARAP3, ARB2A, ARFGEF3, ARGLU1, ARHGAP18, ARHGEF10, ARHGEF4, ARMC7, ARNT, ARPC1B, ARSK, ASMTL, ASPM, ATG13, ATG2B, ATP11B, ATP13A3, ATP1B2, ATP5F1D, ATP5IF1, ATP8B3, ATRX, ATXN1, ATXN7L3B, BACE1, BACE2, BAG4, BAIAP2-DT, BBLN, BCAS3, BCAT2, BCL6B, BCOR, BDP1, BHLHE40, BLID, BLOC1S3, BNIP3, BOD1L1, BOK, BRWD3, BTN3A2, C1orf115, C1QTNF3, C1QTNF4, C1RL, C2CD2, C5orf24, C6orf136, C8orf58, C8orf82, CA14, CADM3, CALM3, CARD10, CARM1, CBL, CBX5, CBX7, CC2D2B, CCDC183, CCDC186, CCDC71L, CCDC85B, CCM2L, CCND1, CCND2, CCNT1, CD40, CD81, CD99, CDC27, CDCA2, CDK16, CDK6, CDKN1C, CDT1, CEP126, CEP350, CEP89, CFAP263, CFAP96, CHCHD10, CHD4, CIB2, CIBAR1, CILP2, CLU, CMIP, CNFN, CNPY2, CNTNAP2, CNTNAP3P2, COL22A1, COL9A2, COX15, CPNE3, CPS1, CRCP, CS, CTNNA1, CXorf38, CYB5R3, DACT3, DBN1, DCAF16, DCAF4, DCAF7, DDX39B, DDX6, DEXI, DGAT1, DHCR24, DHCR7, DHRS1 (PMID 27188386)
- DHX9, DICER1-AS1, DLG1, DNAJC13, DNAJC4, DNASE1, DNMT3A, DOCK11, DOCK6, DUBR, DUSP7, ECHDC2, ECRG4, EDNRB, EEA1, EEF1A2, EEF1AKMT3, EFCAB14, EGFL7, EGLN1, EGLN3, EHBP1, EHD4, EHMT1, EIF3F, EIF4B, EIF4G1, EIF5A2, ELMO1, ELOA, ENO1, ENO2, ENO3, ENPP5, EP400, EPB41L1, EPB41L4A, EPB41L5, EPOP, EPRS1, ERC1, ERCC2, ERGIC1, ESCO1, ESCO2, EVC2, EVI5, EXD3, F12, FADS1, FADS2, FAF2, FAH, FAM111B, FAM124B, FAM149A, FAM162A, FAM168B, FAM234B, FAM85A, FASN, FBLN2, FBN1, FBXO7, FER1L4, FGF11, FGFBP3, FGFR2, FKBP10, FMNL2, FNBP4, FNDC10, FNDC11, FNDC4, FOXC1, FUT1, FXYD6, FZD2, FZD7, G6PD, GAPVD1, GAREM1, GAREM2, GAS2L1, GBE1, GIT2, GJA4, GLMP, GM2A, GMDS, GNAL, GNB1, GNG7, GOLGA8A, GON4L, GPI, GPR135, GREM2, GRK3, GSTM2, GSTT1, GTF2A1, GTF2F1, GUCA1A, GXYLT1, H1-0, H1-10, H1-3, H1-4, HACD2, HADHA, HCFC1R1, HEATR1, HEBP1, HECTD1, HEPH, HES1, HIF3A, HIP1, HIPK2, HK1, HK2, HLA-A, HLA-B, HLA-DPB1, HLA-E, HMGA1, HNRNPA0, HNRNPUL2, HSD17B6, HSP90AB1, HTATSF1, IER5L, IFI16, IFI6, IGDCC3, IGF2BP3, IGFBP2, IGFBP5, IGLON5, IKZF1, IL13RA1, IL17RA, IL27RA, ILF3, ILRUN, INAFM1, INSIG1, IQGAP1, IRAG1 (PMID 27188386)
- IRF2BP2, ISYNA1, ITPR3, ITPRID2, ITPRIPL1, ITPRIPL2, ITSN2, IWS1, JMJD1C, JPH3, JUND, KAT6A, KAT8, KBTBD2, KDELR1, KDM4B, KDM6A, KHK, KIF1A, KISS1R, KLF13, KLHDC10, KLHL24, KLHL3, KMT2A, KNL1, KRAS, LARP4, LARS1, LDHA, LGALS3BP, LGALSL, LHX9, LIMA1, LINC00115, LINC00663, LITAF, LIX1L, LMF1, LOXL1-AS1, LPGAT1, LRP6, LRRC37A2, LRRC75B, LSM12, LSM14B, LSS, LTA4H, LTN1, MAFF, MAGEL2, MAGI2, MALAT1, MANSC1, MAP2K2, MAP3K11, MAP3K3, MAP3K6, MAP4, MAP4K1, MAP4K5, MAPK14, MAPKAPK2, MARK4, MBD2, MBNL2, MBOAT7, MDH2, MEAK7, MED13, MED16, MED25, MGMT, MICA, MIR210HG, MIS18BP1, MKRN3, MLF2, MOB1A, MPI, MRAP2, MROH1, MRPL10, MRPS2, MSN, MTA1, MTA2, MTARC2, MTCL3, MTFP1, MTR, MVB12A, MXRA8, MYO1E, MYO5A, MYO6, N4BP3, NAA16, NAPRT, NASP, NATD1, NBAS, NCAM1, NDRG1, NDUFB7, NEFH, NEGR1, NES, NFAT5, NFATC2IP, NIPAL3, NIPBL, NIPSNAP1, NME4, NOG, NOL3, NOP53, NPRL3, NR2C2, NRM, NT5DC2, NUB1, NYNRIN, OBSL1, OCIAD1, OLMALINC, OSBPL8, OTUB2, OTUD4, P4HA1, PACSIN1, PAIP2B, PALD1, PC, PCAT6, PCBP2, PCM1, PCNP, PDIA3, PDK1, PDLIM4, PDSS2, PEDS1, PELP1, PEX6, PFKFB2, PFKFB4, PFKP, PFN1, PGAM1 (PMID 27188386)
- PGAP2, PGAP4, PGAP6, PGK1, PGLS, PGM1, PGPEP1, PHF21A, PHKB, PHLDB2, PHLDB3, PI4K2A, PIN4, PKN3, PLAAT1, PLCB4, PLEKHA2, PLEKHA5, PLEKHB1, PLEKHG4, PLOD1, PLPPR3, PLXNC1, PML, PNPLA3, POFUT4, POLR2J4, POLRMT, POMGNT2, PPFIA4, PPFIBP1, PPIA, PPIL2, PPP1R14A, PPP1R3B, PPP1R3E, PRDM2, PRELID2, PRIMA1, PRKAB2, PRKAG2-AS1, PRKCQ-AS1, PRKD2, PRKRIP1, PRPF6, PRR14L, PRR5L, PRRC2C, PRRT1, PSME4, PSMF1, PTMS, PTOV1, PTP4A3, PTPN12, PTPRA, PURB, PXMP4, PYGL, QPRT, RAB29, RAD23A, RAPGEF5, RAPGEFL1, RASGEF1A, RASSF4, RASSF8, RBAK, RBFOX3, RBM22, RBM26, RBM8A, RBPMS2, RCAN3, RCOR2, REEP6, RFX7, RHOBTB2, RHOBTB3, RHOU, RIMKLA, RLN2, RNASE4, RNASET2, RNF130, RNF43, RORA, RPS23, RSPH9, RTL8A, RTL8C, RTN4R, SALL4, SAMHD1, SAV1, SCD, SCRN3, SCYL2, SDC1, SECISBP2L, SEL1L, SEMA3F, SEMA4F, SEMA6A, SEPTIN9, SERINC2, SETD2, SETX, SEZ6L2, SF3A2, SF3B1, SF3B4, SFPQ, SFRP1, SH3BGRL3, SHFL, SHISA5, SIKE1, SIPA1, SIRPA, SIX5, SKIC3, SLC16A1, SLC18B1, SLC25A1, SLC25A23, SLC29A2, SLC2A1, SLC2A12, SLC2A3, SLC38A1, SLC5A7, SLC7A1, SLC7A3, SMC1A, SMCHD1, SMIM3, SMOX, SNAI3-AS1, SNRPA, SNX21, SNX9, SON, SORBS3, SORL1, SOX7, SOX8, SP4, SP5, SPAG4 (PMID 27188386)
- SPATA2, SPATC1L, SPEN, SPMIP4, SPPL2B, SPTBN1, SQLE, SRD5A3, SRPRA, SRRM1, SRRM2, SSRP1, ST7-AS1, STC1, STC2, STON2, STPG1, STX2, STYX, SUPT16H, SYNCRIP, SYNE2, SYNGR3, SYNJ2BP, SYT6, SYTL4, TANC2, TAOK1, TAP2, TBC1D16, TBC1D8B, TBL1X, TCEAL2, TCF7L1, TDRD7, TDRKH, TEAD1, TECR, TET1, TET2, TEX10, THEMIS2, THRAP3, THY1, TKT, TLE4, TMC6, TMEM33, TMEM74B, TMEM97, TMTC3, TNIP1, TNNI3, TOB2, TOX2, TP53BP1, TPD52, TPI1, TPM4, TPP1, TPP2, TPR, TRAF5, TRDMT1, TRERF1, TRIB3, TRIM14, TRIM28, TRIM59, TRIM9, TSPAN33, TTYH2, TUBB2A, TUBB4B, TXNIP, UBE2L3, UBN1, UBN2, UCP2, UGCG, UGGT1, UGT8, UHMK1, UPF1, USP1, USP10, USP49, USP51, VANGL1, VAPB, VASP, VAT1, VCP, VEGFA, VEGFB, VPS37B, VPS53, VSIG10L, WAPL, WASF2, WASL, WDR54, WDR59, WIPF3, WNK1, WNT3 (PMID 27188386)
- FANCF, GEMIN4, MED18, PHF20L1 (PMID 16870260)

The compound results in increased expression of mRNA:
- ABHD17B, ACSL4, ADGRL3, ADGRV1, AKAP11, AKAP8L, AKAP9, ALG13, ANK2, ANKRD10, ANKRD44, APC, ARHGAP5, ARHGEF12, ARMCX5, ARRDC3, ASF1A, ATAD2B, ATF7IP, ATG10, ATM, ATP5F1E, ATP6V1D, AZI2, B3GALNT2, BBIP1, BCLAF1, BMP2K, BOLA2, BRCA2, BRWD1, BTG3, C1orf174, C1orf53, C2orf76, C3orf38, C8orf48, CA10, CADM2, CAPN9, CARD8-AS1, CBX3, CCDC126, CCDC66, CCDC82, CCNT2, CCSER1, CCT6B, CCZ1B, CDC20B, CDC37L1, CDC42SE2, CDH8, CDK1, CENPN, CENPQ, CENPU, CFAP300, CFAP44, CHD9, CHMP5, CHN2, CHPT1, CISD2, CLASP2, CLK4, CLP1, CNOT7, CNOT9, COL4A6, COPS7B, COX4I1, CPEB2, CSPP1, CTDSPL2, CTXN3, CYB5R4, CYP39A1, DCAF13, DCC, DCUN1D1, DENND1B, DHX36, DLEU2, DOCK4, DYNLT2B, ELAC1, EML5, EPC1, ERCC6L2-AS1, ERGIC2, ESF1, ETNK1, EXOC6, FAM3C, FAM81B, FAS, FASTKD2, FBXO3, FBXO9, FER, FGD6, FGFR1OP2, FOXP2, FRS2, FSIP2, GABRA1, GABRR1, GCNA, GFM1, GIGYF1, GIN1, GLS, GPCPD1, GPR22, GRIK2, GTF2B, GULP1, GYPB, H4C11, H4C8, HAT1, HBS1L, HDX, HECTD2, HECW1, HELLS, HENMT1, HMGB1, HMGN5, HSF2, HSPA13, HSPA4L, HTR2C, HYLS1, IFIT5, IFT80, IMMP1L, ING3, INO80D, INTS10, INTS14, INTS6, KAT2B, KBTBD8, KCNRG, KIAA1586, KLF12, KLF15, KLHL41 (PMID 27188386)
- KRCC1, KRR1, KRTAP5-AS1, LARP1B, LARP7, LCORL, LIMS1, LIN7C, LIN9, LINC00342, LINC00622, LINC00645, LINC01000, LINC01252, LMBRD2, LRPPRC, LRRC7, LSM5, LY86-AS1, MAP9, MAPK8, MARCHF1, MCPH1, MECOM, MED13L, MED17, MED21, METTL18, MIA3, MIER3, MIR99AHG, MKLN1, MRPL1, MRPL50, MTCL2, MTHFD2L, MTPAP, MYNN, MYO9A, N4BP2L2, NAAA, NAV3, NDUFA5, NDUFA9, NDUFAF4, NFYB, NIPSNAP3B, NPHP1, NQO1, NRDC, OBI1, OTUD6B, PANK2, PARPBP, PCDHA9, PCLO, PCNX1, PCP4, PCSK2, PFDN4, PGAP1, PGBD2, PHAX, PHF20, PHTF2, PIK3C2A, PIK3CA, PIR, PMCH, POLE4, PREPL, PREX2, PRIM2, PRKD3, PRLR, PTBP2, PTCHD4, PTPN4, PTPRK, PYROXD1, RABL3, RAD18, RALGAPA2, RAPGEF2, RARRES1, RASA2, REPS1, RIMS1, RLIG1, RNMT, RPL7, RPS27L, RUFY2, RYR3, SAR1B, SAXO2, SCOC, SCRT1, SENP7, SEPSECS, SETD9, SFR1, SHOC2, SIAH1, SKA2, SLC10A7, SLC12A2, SLC16A14, SLC16A6, SLC16A9, SLC25A44, SLC5A3, SLC8A1, SNX2, SNX4, SORBS2, SPAG9, SPATA18, SPECC1, SRSF4, STAG1, STAG2, STIM2, STK35, STX4, SYCP2, TAF9, TASOR2, TAX1BP1, TBL1XR1, TDRD6, THEM4, TMEFF2, TNFSF13B, TPRKB, TRAF3IP2-AS1, TRAM1, TRAPPC13, TRIM13, TRIM22, TRIM23, TRMT10A, TRPM3, TUBGCP3, TXNDC9, UBR1, USP16, WDFY3, WDR49 (PMID 27188386)
- ARC, ATF3, BAG3, CCN1, CITED2, CLU, COL21A1, CPEB3, CRYAB, DNAJB1, DNAJB4, DUSP1, FOS, FOSB, GADD45G, H3C2, H3C8, HBEGF, HMOX1, HSPA1A, HSPA1B, HSPA1L, HSPA6, HSPB1, JUN, KANSL1L, KLF4, MAFB, MXD1, NPAT, NR4A1, NR4A2, PGF, PLK2, RRAD, SERPINE1, SERPINH1, TMOD2, UPP1 (PMID 16870260)

The compound affects the expression of mRNA:
- CDK14, DST, FAM135A, G3BP1, MMP16, NF1, RAB3B, SMARCC2, TAF9B, USP25, USP34 (PMID 27188386)

The compound results in increased secretion of protein:
- CXCL8, TNF (PMID 18495191)
- AIFM1 (PMID 12140745)
- FN1 (PMID 24942245)

The compound results in increased expression of protein:
- NFE2L2, SLC6A3 (PMID 36411272)
- CD86 (PMID 15737199)
- HDAC4 (PMID 27660204)

The compound results in increased phosphorylation of protein:
- MAPK3, MAPK9 (PMID 17698513)
- MAPK14 (PMID 15737199)
- MAPK8 (PMID 18495191)

The compound results in decreased activity of protein:
- TXN, TXNRD1 (PMID 38325586)
- SLC22A4 (PMID 25490951)
- TOP2A (PMID 18197631)

The compound results in decreased expression of protein:
- BIRC3, XIAP (PMID 12140745)
- CDK4 (PMID 16649253)

The compound results in increased cleavage of protein:
- CASP3, CASP9 (PMID 15869795)
- PLCG1 (PMID 16649253)

The compound results in decreased phosphorylation of protein:
- MAPK1, MAPK3 (PMID 18495191)
- STAT3 (PMID 38325586)

The compound results in increased expression of:
- BAX, TGFB1 (PMID 24942245)

The compound results in increased activity of protein:
- CASP3, CASP9 (PMID 12140745)

The compound binds to protein:
- ALB (PMID 18197631)

The compound affects the activity of protein:
- TP53 (PMID 35435491)

The compound affects the expression of protein:
- XIAP (PMID 16649253)

Interactions in context:
- [NOG protein co-treated with the compound co-treated with dorsomorphin co-treated with 4-(5-benzo(1,3)dioxol-5-yl-4-pyridin-2-yl-1H-imidazol-2-yl)benzamide] results in increased expression of ABTB3 mRNA (PMID 27188386)
- [NOG protein co-treated with the compound co-treated with dorsomorphin co-treated with 4-(5-benzo(1,3)dioxol-5-yl-4-pyridin-2-yl-1H-imidazol-2-yl)benzamide] results in decreased expression of APOH mRNA (PMID 27188386)
- Glutathione inhibits the reaction [the compound results in decreased expression of BIRC3 protein] (PMID 12140745)
- [NOG protein co-treated with the compound co-treated with dorsomorphin co-treated with 4-(5-benzo(1,3)dioxol-5-yl-4-pyridin-2-yl-1H-imidazol-2-yl)benzamide] results in increased expression of CALML4 mRNA (PMID 27188386)
- [NOG protein co-treated with the compound co-treated with dorsomorphin co-treated with 4-(5-benzo(1,3)dioxol-5-yl-4-pyridin-2-yl-1H-imidazol-2-yl)benzamide] results in increased expression of CAPN5 mRNA (PMID 27188386)
- Acetylcysteine inhibits the reaction [[[the compound results in increased abundance of Reactive Oxygen Species] which results in increased activity of CASP3 protein] which results in increased cleavage of PTK2 protein] (PMID 17888894)
- benzyloxycarbonyl-valyl-alanyl-aspartic acid analog inhibits the reaction [[[the compound results in increased abundance of Reactive Oxygen Species] which results in increased activity of CASP3 protein] which results in increased cleavage of PTK2 protein] (PMID 17888894)
- Glutathione inhibits the reaction [the compound results in increased activity of CASP3 protein] (PMID 12140745)
- Resveratrol inhibits the reaction [[SOD1 protein results in increased susceptibility to the compound] which results in increased cleavage of CASP3 protein] (PMID 30503815)
- SB 203580 inhibits the reaction [the compound results in increased activity of CASP3 protein] (PMID 17698513)
- [SOD1 protein results in increased susceptibility to the compound] which results in increased cleavage of CASP3 protein (PMID 30503815)
- [the compound results in increased abundance of Reactive Oxygen Species] which results in increased activity of CASP3 protein (PMID 17888894)
- [[the compound results in increased abundance of Reactive Oxygen Species] which results in increased activity of CASP3 protein] which results in increased cleavage of PTK2 protein (PMID 17888894)
- Glutathione inhibits the reaction [the compound results in increased activity of CASP9 protein] (PMID 12140745)
- [the compound co-treated with Aluminum Hydroxide] results in increased activity of CAT protein (PMID 36411272)
- the compound results in increased expression of and results in increased activity of CCNB1 protein (PMID 16649253)
- Acetylcysteine inhibits the reaction [the compound results in increased expression of CD86 protein] (PMID 20417223, 20457211)
- Cysteine inhibits the reaction [the compound results in increased expression of CD86 protein] (PMID 20457211)
- Glutathione inhibits the reaction [the compound results in increased expression of CD86 protein] (PMID 20457211)
- Vitamin E inhibits the reaction [the compound results in increased expression of CD86 protein] (PMID 20457211)
- [NOG protein co-treated with the compound co-treated with dorsomorphin co-treated with 4-(5-benzo(1,3)dioxol-5-yl-4-pyridin-2-yl-1H-imidazol-2-yl)benzamide] results in decreased expression of CPEB2 mRNA (PMID 27188386)
- Acetylcysteine inhibits the reaction [the compound results in increased secretion of CXCL8 protein] (PMID 20457211)
- Glutathione inhibits the reaction [the compound results in increased secretion of CXCL8 protein] (PMID 20457211)
- [the compound co-treated with Aluminum Hydroxide] results in increased expression of DBH protein (PMID 36411272)
- [NOG protein co-treated with the compound co-treated with dorsomorphin co-treated with 4-(5-benzo(1,3)dioxol-5-yl-4-pyridin-2-yl-1H-imidazol-2-yl)benzamide] results in increased expression of FLCN mRNA (PMID 27188386)
- [NOG protein co-treated with the compound co-treated with dorsomorphin co-treated with 4-(5-benzo(1,3)dioxol-5-yl-4-pyridin-2-yl-1H-imidazol-2-yl)benzamide] results in increased expression of FRA10AC1 mRNA (PMID 27188386)
- GSTM1 affects the susceptibility to the compound (PMID 11007341)
- GSTT1 affects the susceptibility to the compound (PMID 11007341)
- MC1568 inhibits the reaction [the compound results in increased expression of HDAC4 protein] (PMID 27660204)
- Glutathione inhibits the reaction [the compound inhibits the reaction [Lipopolysaccharides results in increased secretion of IFNG protein]] (PMID 17079650)
- the compound inhibits the reaction [Lipopolysaccharides results in increased secretion of IFNG protein] (PMID 17079650)
- the compound affects the reaction [IGF1 protein results in increased activity of MTR protein] (PMID 14745455)
- Glutathione inhibits the reaction [[the compound co-treated with Lipopolysaccharides] results in increased secretion of IL13 protein] (PMID 17079650)
- [the compound co-treated with Lipopolysaccharides] results in increased secretion of IL13 protein (PMID 17079650)
- [the compound co-treated with Lipopolysaccharides] results in increased secretion of IL5 protein (PMID 17079650)
- Glutathione inhibits the reaction [the compound inhibits the reaction [Lipopolysaccharides results in increased secretion of IL6 protein]] (PMID 17079650)
- the compound inhibits the reaction [Lipopolysaccharides results in increased secretion of IL6 protein] (PMID 17079650)
- benzyloxycarbonylleucyl-leucyl-leucine aldehyde inhibits the reaction [[SOD1 protein results in increased susceptibility to the compound] which results in decreased expression of KCNIP3 protein] (PMID 30503815)
- Resveratrol inhibits the reaction [[SOD1 protein mutant form results in increased susceptibility to the compound] which results in increased acetylation of and results in increased ubiquitination of KCNIP3 protein] (PMID 30503815)
- Resveratrol inhibits the reaction [[SOD1 protein results in increased susceptibility to the compound] which results in decreased expression of KCNIP3 protein] (PMID 30503815)
- SIRT1 protein affects the reaction [Resveratrol inhibits the reaction [[SOD1 protein results in increased susceptibility to the compound] which results in decreased expression of KCNIP3 protein]] (PMID 30503815)
- [SOD1 protein mutant form results in increased susceptibility to the compound] which results in increased acetylation of and results in increased ubiquitination of KCNIP3 protein (PMID 30503815)

Compound: Thimerosal (MeSH D013849)
